Genetic abnormalities in HNSCC contribute to poor tumor immunogenicity
Head and Neck Cancer Immunotherapy beyond the Checkpoint Blockade. B.R. Heath, et al. J Dent Res. 2019 Sep;98(10):1073-1080. PMC6704427, F1

Genetic abnormalities in HNSCC contribute to poor tumor immunogenicity. Aberrant signaling resulting from genes controlling processes, ranging from self-renewal to metabolism, can lead to deficits in cancer immunogenicity. The transcription factor SOX2 has been recently implicated in negatively regulating IFN-I-mediated antitumor immune responses by promoting the autophagosome-mediated degradation of the endoplasmic reticulum–resident protein STING, leading to decreased immune infiltration. PIK3CA is commonly coamplified with SOX2 in HNSCC, leading to the activation of the mTOR pathway, which reduces CTL infiltration into the tumor microenvironment. CTL, cytotoxic T lymphocyte; HNSCC, head and neck cancer squamous cell carcinoma; IFN, interferon; MHC, major histocompatibility complex; PD-1, programmed cell death protein 1; TCR, T-cell receptor.

Text mining of the figure suggests these Homo sapiens genes: SOX2, PIK3CA, MTOR
